Events in order:
1. Molecular initiating event: Inhibition, 5-hydroxytryptamine transporter (5-HTT; SERT) [molecular level]
2. Key event: Decreased, anxiety [individual level]
3. Key event: Decreased, sheltering [individual level]
4. Key event: Increased, serotonin (5-HT) [cellular level]
5. Adverse outcome: Increased, predation [population level]

Causal links:
- Inhibition, 5-hydroxytryptamine transporter (5-HTT; SERT) leads to Increased, serotonin (5-HT) (adjacent)
- Decreased, anxiety leads to Decreased, sheltering (non-adjacent)
- Decreased, sheltering leads to Increased, predation (non-adjacent)
- Increased, serotonin (5-HT) leads to Decreased, anxiety (non-adjacent)

Taxa (evidence): Pimephales promelas, Echinogammarus marinus

Name: 5-hydroxytryptamine transporter (5-HTT; SERT) inhibition leading to decreased shelter seeking and increased predation
Adverse outcome pathway 98, AOP-Wiki. Short name: 5-HTT block to incr. predation

Overall assessment:
This putative AOP is based on a few studies in fish and mollusks and should be considered preliminary only.